Pathway figure: Regulation of mitochondrial biogenesis by the PGC-1Alpha-NRF1-TFAM pathway
Paper: Mitochondrial ROS-Modulated mtDNA: A Potential Target for Cardiac Aging. Yue Quan, et al. Oxid Med Cell Longev. 2020;2020:9423593. PMC7139858, F3

Caption: The regulation of mitochondrial biogenesis by the PGC-1α-NRF1-TFAM pathway. PGC-1α is activated via phosphorylation by AMPK, deacetylation by Sirtuin, and p38 MAPK. Activated PGC-1α and NRF1/2 result in the synthesis of TFAM. TFAM is a mitochondrial transcriptional regulator encoded by nDNA. Then, TFAM is imported into mitochondria to stabilize mtDNA and enhance the synthesis of subunits of ETC encoded by mtDNA, leading to transcription and replication of mtDNA.
